# 17beta-Hydroxyestr-4-en-3-one benzoate
KEGG compound C15171
Also called: Nandrolone benzoate

[Properties]
- Formula: C25H30O3
- Exact mass: 378.2195
- Mol weight: 378.5039

[Cross-references]
- PubChem: 17396168
- ChEBI: 79689
- NIKKAJI: J2.793.246K
